Testosterone Propionate
Homo sapiens, Comparative Toxicogenomics Database, MeSH D043343

Interactions in context:
- Testosterone Propionate inhibits the reaction [[6-fluorotestosterone co-treated with Norgestrel] binds to and results in increased activity of AR protein] (PMID 33049310)
- Testosterone Propionate binds to and results in increased activity of ESR1 protein (PMID 33049310)
- Testosterone Propionate binds to and results in decreased activity of ESR2 protein (PMID 33049310)
- Testosterone Propionate inhibits the reaction [GSTP1 protein results in increased metabolism of 1-chloro-2,4-dinitrobenzene-glutathione conjugate] (PMID 23769903)
- Testosterone Propionate binds to and results in increased activity of NR1I2 protein (PMID 33049310)
- Testosterone Propionate binds to and results in decreased activity of PPARG protein (PMID 33049310)
- Testosterone Propionate binds to and results in increased activity of THRB protein (PMID 33049310)
